rny1 (ZFIN:ZDB-GENE-111201-3)
Organism: Danio rerio
Type: Gene Ontology causal activity model

Annotated activities:
- nc.rny1 acts causally upstream of or within chordate embryonic development [mutant phenotype: PMID 21791613]